Solavetivol (cpd20959) in ModelSEED biochemistry

formula C15H24O, charge 0, mass 220.0; SMILES C=C(C)[C@@H]1CC[C@@]2(C1)C(C)=C[C@@H](O)C[C@H]2C; InChIKey QRPWLSKPROEDAH-KBUPBQIOSA-N

Synonyms: (2R,5S,10R)-6,10-dimethyl-2-(prop-1-en-2-yl)spiro[4.5]dec-6-en-8-ol; (2R,5S,8S,10R)-6,10-dimethyl-2-(prop-1-en-2-yl)spiro[4.5]dec-6-en-8-ol; (2S,4R,5S,7R)-spirovetiva-1(10),11(12)-dien-2-ol; premnaspirodien-2alpha-ol

KEGG C19711; MetaCyc CPD-12884; ChEBI 61307

Formed in:
- NADPH + O2 + H+ + Vetispiradiene => H2O + NADP + Solavetivol (rxn16420, EC 1.14.13.121)
- O2 + Vetispiradiene + Reduced flavin <=> H2O + H+ + Flavin + Solavetivol (rxn42160)
- O2 + (-)-premnaspirodiene + reduced [NADPH--hemoprotein reductase] <=> H2O + H+ + Solavetivol + oxidized [NADPH--hemoprotein reductase] (rxn49834)
Consumed in:
- NADPH + O2 + H+ + Solavetivol => 2 H2O + NADP + Solavetivone (rxn16421, EC 1.14.13.121)
- O2 + Solavetivol + Reduced flavin <=> 2 H2O + H+ + Solavetivone + Flavin (rxn42757)
- O2 + Solavetivol + reduced [NADPH--hemoprotein reductase] <=> 2 H2O + H+ + Solavetivone + oxidized [NADPH--hemoprotein reductase] (rxn49835)